LIMA1: innate immunity interactions
Curated in InnateDB. Organism: Homo sapiens.

- APP interacts with LIMA1 (physical association). protein array, PMID 21832049
- BMI1 interacts with LIMA1 (physical association). coimmunoprecipitation, epithelial cell, prostate gland, PMID 24457600; affinity chromatography technology, PMID 24457600
- EZH2 interacts with LIMA1 (physical association). anti bait coimmunoprecipitation, epithelial cell, prostate gland, PMID 24457600; affinity chromatography technology, PMID 24457600
- RNF2 interacts with LIMA1 (physical association). anti bait coimmunoprecipitation, epithelial cell, prostate gland, PMID 24457600; affinity chromatography technology, PMID 24457600
- SUZ12 interacts with LIMA1 (physical association). anti bait coimmunoprecipitation, epithelial cell, prostate gland, PMID 24457600; affinity chromatography technology, PMID 24457600
- ZFP41 interacts with LIMA1 (physical association). anti tag coimmunoprecipitation, epithelial cell, embryonic kidney cell line, PMID 26186194